# Leptin receptor
Class: catalytic receptor
Family: IL-6 receptor family
Genes: human LEPR; mouse Lepr; rat Lepr

Ligands:
1. leptin [LEP] (agonist, non-selective; pKd 10.2; mouse; PMID 24743494)